# T-box(Val) regulon

Organism: Lactococcus lactis subsp. lactis Il1403
Source: RegPrecise 3
Regulator type: RNA regulatory element
Size: 1 genes in 1 operons
Method: comparative genomics reconstruction; positions are relative to the first gene's start codon

Regulated operons:
- valS. Element: AAACAAGTTGACGAG... at -209 (score 89.2). Genes: valS (L0351): Valyl-tRNA synthetase (EC 6.1.1.9).

Biological process: Amino acid metabolism
Effector: Val-tRNA
Regulator family: RF00230
Regulog: T-box(Val) - Streptococcaceae
